Pathway: L-histidine degradation into L-glutamate
Organism: Pseudomonas putida (strain ATCC 700007 / DSM 6899 / JCM 31910 / BCRC 17059 / LMG 24140 / F1)

Class: Amino-acid degradation

Sub-pathway: N-formimidoyl-L-glutamate from L-histidine
Step 2 of 3: Urocanate hydratase, gene hutU (Pput_4907), UniProt A5WA67, EC 4.2.1.49
  4-imidazolone-5-propanoate = trans-urocanate + H2O [RHEA:13101]
  Cofactors: NAD(+)
  Location: Cytoplasm
  Evidence for the pathway: by sequence model
Step 3 of 3: Imidazolonepropionase, gene hutI (Pput_4904), UniProt A5WA64, EC 3.5.2.7
  4-imidazolone-5-propanoate + H2O = N-formimidoyl-L-glutamate [RHEA:23660]
  Cofactors: Zn(2+), Fe(3+)
  Location: Cytoplasm
  Evidence for the pathway: by sequence model
